Curated chemical-gene interactions, Comparative Toxicogenomics Database (part 4 of 14)
Organism: Mus musculus

- EGF protein inhibits the reaction [[Dexamethasone co-treated with Rosiglitazone co-treated with the compound co-treated with INS1 protein] results in decreased expression of KLF5 mRNA] (PMID 16054899)
- EGF protein inhibits the reaction [[Dexamethasone co-treated with Rosiglitazone co-treated with the compound co-treated with INS1 protein] results in decreased expression of MARCKS mRNA] (PMID 16054899)
- EGF protein inhibits the reaction [[Dexamethasone co-treated with Rosiglitazone co-treated with the compound co-treated with INS1 protein] results in decreased expression of PDGFRB mRNA] (PMID 16054899)
- EGF protein inhibits the reaction [[Dexamethasone co-treated with Rosiglitazone co-treated with the compound co-treated with INS1 protein] results in decreased expression of PLTP mRNA] (PMID 16054899)
- EGF protein inhibits the reaction [[Dexamethasone co-treated with Rosiglitazone co-treated with the compound co-treated with INS1 protein] results in decreased expression of TNFRSF11B mRNA] (PMID 16054899)
- EGF protein inhibits the reaction [[Dexamethasone co-treated with Rosiglitazone co-treated with the compound co-treated with INS1 protein] results in increased expression of GPAM mRNA] (PMID 16054899)
- EGF protein inhibits the reaction [[Dexamethasone co-treated with Rosiglitazone co-treated with the compound co-treated with INS1 protein] results in increased expression of HK2 mRNA] (PMID 16054899)
- EGF protein inhibits the reaction [[Dexamethasone co-treated with Rosiglitazone co-treated with the compound co-treated with INS1 protein] results in increased expression of IRS2 mRNA] (PMID 16054899)
- EGF protein inhibits the reaction [[Dexamethasone co-treated with Rosiglitazone co-treated with the compound co-treated with INS1 protein] results in increased expression of MGST1 mRNA] (PMID 16054899)
- EGF protein inhibits the reaction [[Dexamethasone co-treated with Rosiglitazone co-treated with the compound co-treated with INS1 protein] results in increased expression of ORM1 mRNA] (PMID 16054899)
- EGF protein inhibits the reaction [[Dexamethasone co-treated with Rosiglitazone co-treated with the compound co-treated with INS1 protein] results in increased expression of ORM2 mRNA] (PMID 16054899)
- EGF protein inhibits the reaction [[Dexamethasone co-treated with Rosiglitazone co-treated with the compound co-treated with INS1 protein] results in increased expression of ORM3 mRNA] (PMID 16054899)
- EGF protein inhibits the reaction [[Dexamethasone co-treated with Rosiglitazone co-treated with the compound co-treated with INS1 protein] results in increased expression of SCD1 mRNA] (PMID 16054899)
- EGF protein inhibits the reaction [[Dexamethasone co-treated with Rosiglitazone co-treated with the compound co-treated with INS1 protein] results in increased expression of SLC4A4 mRNA] (PMID 16054899)
- EGF protein inhibits the reaction [[Dexamethasone co-treated with Rosiglitazone co-treated with the compound co-treated with INS1 protein] results in increased expression of SREBF1 mRNA] (PMID 16054899)
- EGF protein inhibits the reaction [[Dexamethasone co-treated with Rosiglitazone co-treated with the compound co-treated with INS1 protein] results in increased expression of TEAD4 mRNA] (PMID 16054899)
- EGF protein inhibits the reaction [[Dexamethasone co-treated with Rosiglitazone co-treated with the compound co-treated with INS1 protein] results in increased expression of XDH mRNA] (PMID 16054899)
- EGF protein promotes the reaction [Tetrachlorodibenzodioxin inhibits the reaction [[Dexamethasone co-treated with the compound] results in increased expression of PPARG protein]] (PMID 16971554)
- EGF protein promotes the reaction [Vanadates inhibits the reaction [[Dexamethasone co-treated with the compound] results in increased expression of PPARG protein]] (PMID 16971554)
- methyl-beta-cyclodextrin inhibits the reaction [EGF protein promotes the reaction [Tetrachlorodibenzodioxin inhibits the reaction [[Dexamethasone co-treated with the compound] results in increased expression of PPARG protein]]] (PMID 16971554)
- [Tetrachlorodibenzodioxin co-treated with EGF protein] inhibits the reaction [[Dexamethasone co-treated with Rosiglitazone co-treated with the compound co-treated with INS1 protein] results in decreased expression of EMP1 mRNA] (PMID 16054899)
- [Tetrachlorodibenzodioxin co-treated with EGF protein] inhibits the reaction [[Dexamethasone co-treated with Rosiglitazone co-treated with the compound co-treated with INS1 protein] results in decreased expression of IFI47 mRNA] (PMID 16054899)
- [Tetrachlorodibenzodioxin co-treated with EGF protein] inhibits the reaction [[Dexamethasone co-treated with Rosiglitazone co-treated with the compound co-treated with INS1 protein] results in decreased expression of IFNAR2 mRNA] (PMID 16054899)
- [Tetrachlorodibenzodioxin co-treated with EGF protein] inhibits the reaction [[Dexamethasone co-treated with Rosiglitazone co-treated with the compound co-treated with INS1 protein] results in decreased expression of KLF4 mRNA] (PMID 16054899)
- [Tetrachlorodibenzodioxin co-treated with EGF protein] inhibits the reaction [[Dexamethasone co-treated with Rosiglitazone co-treated with the compound co-treated with INS1 protein] results in decreased expression of TIMP1 mRNA] (PMID 16054899)
- [Tetrachlorodibenzodioxin co-treated with EGF protein] inhibits the reaction [[Dexamethasone co-treated with Rosiglitazone co-treated with the compound co-treated with INS1 protein] results in increased expression of ENPP2 mRNA] (PMID 16054899)
- [Tetrachlorodibenzodioxin co-treated with EGF protein] inhibits the reaction [[Dexamethasone co-treated with Rosiglitazone co-treated with the compound co-treated with INS1 protein] results in increased expression of EPHX2 mRNA] (PMID 16054899)
- [Tetrachlorodibenzodioxin co-treated with EGF protein] inhibits the reaction [[Dexamethasone co-treated with Rosiglitazone co-treated with the compound co-treated with INS1 protein] results in increased expression of FABP4 mRNA] (PMID 16054899)
- [Tetrachlorodibenzodioxin co-treated with EGF protein] inhibits the reaction [[Dexamethasone co-treated with Rosiglitazone co-treated with the compound co-treated with INS1 protein] results in increased expression of FGFR2 mRNA] (PMID 16054899)
- [Tetrachlorodibenzodioxin co-treated with EGF protein] inhibits the reaction [[Dexamethasone co-treated with Rosiglitazone co-treated with the compound co-treated with INS1 protein] results in increased expression of GADD45G mRNA] (PMID 16054899)
- [Tetrachlorodibenzodioxin co-treated with EGF protein] inhibits the reaction [[Dexamethasone co-treated with Rosiglitazone co-treated with the compound co-treated with INS1 protein] results in increased expression of HP mRNA] (PMID 16054899)
- [Tetrachlorodibenzodioxin co-treated with EGF protein] inhibits the reaction [[Dexamethasone co-treated with Rosiglitazone co-treated with the compound co-treated with INS1 protein] results in increased expression of IGFBP3 mRNA] (PMID 16054899)
- [Tetrachlorodibenzodioxin co-treated with EGF protein] inhibits the reaction [[Dexamethasone co-treated with Rosiglitazone co-treated with the compound co-treated with INS1 protein] results in increased expression of IGFBP5 mRNA] (PMID 16054899)
- [Tetrachlorodibenzodioxin co-treated with EGF protein] inhibits the reaction [[Dexamethasone co-treated with Rosiglitazone co-treated with the compound co-treated with INS1 protein] results in increased expression of MAPK4 mRNA] (PMID 16054899)
- [Tetrachlorodibenzodioxin co-treated with EGF protein] inhibits the reaction [[Dexamethasone co-treated with Rosiglitazone co-treated with the compound co-treated with INS1 protein] results in increased expression of NAMPT mRNA] (PMID 16054899)
- [Tetrachlorodibenzodioxin co-treated with EGF protein] inhibits the reaction [[Dexamethasone co-treated with Rosiglitazone co-treated with the compound co-treated with INS1 protein] results in increased expression of PLIN2 mRNA] (PMID 16054899)
- [Tetrachlorodibenzodioxin co-treated with EGF protein] inhibits the reaction [[Dexamethasone co-treated with Rosiglitazone co-treated with the compound co-treated with INS1 protein] results in increased expression of PPARG mRNA] (PMID 16054899)
- [Tetrachlorodibenzodioxin co-treated with EGF protein] inhibits the reaction [[Dexamethasone co-treated with Rosiglitazone co-treated with the compound co-treated with INS1 protein] results in increased expression of PTP4A1 mRNA] (PMID 16054899)
- [Tetrachlorodibenzodioxin co-treated with EGF protein] inhibits the reaction [[Dexamethasone co-treated with Rosiglitazone co-treated with the compound co-treated with INS1 protein] results in increased expression of TOB1 mRNA] (PMID 16054899)
- U 0126 inhibits the reaction [EGF protein promotes the reaction [Tetrachlorodibenzodioxin inhibits the reaction [[Dexamethasone co-treated with the compound] results in increased expression of PPARG protein]]] (PMID 16971554)
- 14-deoxy-11,12-didehydroandrographolide inhibits the reaction [[the compound co-treated with Dexamethasone co-treated with INS1 protein] results in increased phosphorylation of EIF4EBP1 protein] (PMID 30248417)
- [the compound co-treated with Dexamethasone co-treated with INS1 protein] results in increased phosphorylation of EIF4EBP1 protein (PMID 30248417)
- dorsomorphin inhibits the reaction [14-deoxy-11,12-didehydroandrographolide inhibits the reaction [[the compound co-treated with Dexamethasone co-treated with INS1 protein] results in increased phosphorylation of EIF4EBP1 protein]] (PMID 30248417)
- [the compound co-treated with Dexamethasone co-treated with INS protein] results in increased expression of ELMOD3 mRNA (PMID 24848799)
- [Roscovitine co-treated with Dexamethasone co-treated with the compound co-treated with INS1 protein] results in increased expression of ELOVL3 mRNA (PMID 34323617)
- [Rosiglitazone co-treated with Dexamethasone co-treated with the compound co-treated with INS1 protein] results in increased expression of ELOVL3 mRNA (PMID 34323617)
- [tetrabromobisphenol A co-treated with Dexamethasone co-treated with the compound co-treated with INS1 protein] results in increased expression of ELOVL3 mRNA (PMID 34323617)
- [triphenyl phosphate co-treated with Dexamethasone co-treated with the compound co-treated with INS1 protein] results in increased expression of ELOVL3 mRNA (PMID 34323617)
- [Dexamethasone co-treated with Rosiglitazone co-treated with the compound co-treated with INS1 protein] results in increased expression of ELOVL6 mRNA (PMID 16054899)
- [Dexamethasone co-treated with Rosiglitazone co-treated with the compound co-treated with INS1 protein] results in increased expression of EMB mRNA (PMID 16054899)
- [Dexamethasone co-treated with Rosiglitazone co-treated with the compound co-treated with INS1 protein] results in decreased expression of EMP1 mRNA (PMID 16054899)
- Tetrachlorodibenzodioxin inhibits the reaction [[Dexamethasone co-treated with Rosiglitazone co-treated with the compound co-treated with INS1 protein] results in decreased expression of EMP1 mRNA] (PMID 16054899)
- [the compound co-treated with Dexamethasone co-treated with INS protein] results in increased expression of ENDOG mRNA (PMID 24848799)
- [Dexamethasone co-treated with Rosiglitazone co-treated with the compound co-treated with INS1 protein] results in increased expression of ENPP2 mRNA (PMID 16054899)
- Tetrachlorodibenzodioxin inhibits the reaction [[Dexamethasone co-treated with Rosiglitazone co-treated with the compound co-treated with INS1 protein] results in increased expression of ENPP2 mRNA] (PMID 16054899)
- [Dexamethasone co-treated with Rosiglitazone co-treated with the compound co-treated with INS1 protein] results in increased expression of EPHX2 mRNA (PMID 16054899)
- Tetrachlorodibenzodioxin inhibits the reaction [[Dexamethasone co-treated with Rosiglitazone co-treated with the compound co-treated with INS1 protein] results in increased expression of EPHX2 mRNA] (PMID 16054899)
- [Dexamethasone co-treated with the compound co-treated with INS protein] results in increased expression of ESR1 mRNA (PMID 28849599)
- [[INS protein co-treated with the compound co-treated with Dexamethasone] co-treated with Diethylstilbestrol] results in decreased activity of ESR1 protein (PMID 26944108)
- Fulvestrant inhibits the reaction [[[INS protein co-treated with the compound co-treated with Dexamethasone] co-treated with bisphenol A] results in increased activity of ESR2 protein] (PMID 26944108)
- [[INS protein co-treated with the compound co-treated with Dexamethasone] co-treated with bisphenol A] results in increased activity of ESR2 protein (PMID 26944108)
- [[INS protein co-treated with the compound co-treated with Dexamethasone] co-treated with Diethylstilbestrol] results in decreased activity of ESR2 protein (PMID 26944108)
- [the compound co-treated with Dexamethasone co-treated with INS protein] results in increased expression of ETFDH mRNA (PMID 24848799)
- [the compound co-treated with Dexamethasone co-treated with INS1 protein] results in increased expression of FABP3 mRNA (PMID 23428407)
- [15-deoxy-delta(12,14)-prostaglandin J2 co-treated with Dexamethasone co-treated with the compound co-treated with INS1 protein] results in increased expression of FABP4 mRNA (PMID 34323617)
- [the compound co-treated with 3,3'-dimethylbisphenol A co-treated with INS1 protein] results in increased expression of FABP4 mRNA (PMID 39842701)
- [the compound co-treated with 4,4'-dichlorodiphenyl sulfone co-treated with INS1 protein] results in increased expression of FABP4 mRNA (PMID 39842701)
- [the compound co-treated with 4-hydroxyphenyl 4-isopropoxyphenylsulfone co-treated with INS1 protein] results in decreased expression of FABP4 mRNA (PMID 39842701)
- [the compound co-treated with bisphenol A co-treated with INS1 protein] results in increased expression of FABP4 mRNA (PMID 39842701)
- [the compound co-treated with bisphenol B co-treated with INS1 protein] results in increased expression of FABP4 mRNA (PMID 39842701)
- [the compound co-treated with butylbenzyl phthalate co-treated with INS protein] results in increased expression of FABP4 mRNA (PMID 26820058)
- [the compound co-treated with Dexamethasone co-treated with INS1 protein] results in increased expression of FABP4 mRNA (PMID 23428407, 39842701)
- [the compound co-treated with Dexamethasone co-treated with INS1 protein] results in increased expression of FABP4 protein (PMID 25559859, 31470850)
- [the compound co-treated with Dexamethasone co-treated with INS protein] results in increased expression of FABP4 mRNA (PMID 24848799)
- [the compound co-treated with Rosiglitazone co-treated with INS1 protein] results in increased expression of FABP4 mRNA (PMID 39842701)
- 2,2',3',4,4',5-hexachlorobiphenyl promotes the reaction [[Dexamethasone co-treated with INS1 protein co-treated with the compound] results in increased expression of FABP4 protein] (PMID 29704545)
- 2,2',4,4',5-brominated diphenyl ether promotes the reaction [[Dexamethasone co-treated with the compound co-treated with INS protein] results in increased expression of FABP4 mRNA] (PMID 30903904)
- 2-chloro-5-nitrobenzanilide inhibits the reaction [[bisphenol A co-treated with the compound co-treated with INS protein] results in increased expression of FABP4 mRNA] (PMID 27273607)
- 2-chloro-5-nitrobenzanilide inhibits the reaction [[bisphenol A co-treated with the compound co-treated with INS protein] results in increased expression of FABP4 protein] (PMID 27273607)
- 2-chloro-5-nitrobenzanilide inhibits the reaction [[bisphenol S co-treated with the compound co-treated with INS protein] results in increased expression of FABP4 mRNA] (PMID 27273607)
- 2-chloro-5-nitrobenzanilide inhibits the reaction [[bisphenol S co-treated with the compound co-treated with INS protein] results in increased expression of FABP4 protein] (PMID 27273607)
- 2-chloro-5-nitrobenzanilide inhibits the reaction [[Dexamethasone co-treated with INS1 protein co-treated with the compound co-treated with perfluorooctanoic acid] results in increased expression of FABP4 mRNA] (PMID 29094436)
- 2-chloro-5-nitrobenzanilide inhibits the reaction [[Rosiglitazone co-treated with the compound co-treated with INS protein] results in increased expression of FABP4 mRNA] (PMID 27273607)
- 2-chloro-5-nitrobenzanilide inhibits the reaction [[Rosiglitazone co-treated with the compound co-treated with INS protein] results in increased expression of FABP4 protein] (PMID 27273607)
- [2-ethylhexyldiphenylphosphate co-treated with Dexamethasone co-treated with the compound co-treated with INS1 protein] results in increased expression of FABP4 mRNA (PMID 36764644)
- [2-ethylhexyldiphenylphosphate co-treated with Dexamethasone co-treated with the compound co-treated with INS1 protein] results in increased expression of FABP4 protein (PMID 36764644)
- 3,5,6-trichloro-2-pyridinol promotes the reaction [[Dexamethasone co-treated with the compound co-treated with INS1 protein] results in increased expression of FABP4 mRNA] (PMID 32017950)
- 3,5,6-trichloro-2-pyridinol promotes the reaction [[Dexamethasone co-treated with the compound co-treated with INS1 protein] results in increased expression of FABP4 protein] (PMID 32017950)
- 4-(3-(2-propyl-3-hydroxy-4-acetyl)phenoxy)propyloxyphenoxy acetic acid promotes the reaction [[Dexamethasone co-treated with INS protein co-treated with the compound] results in increased expression of FABP4 mRNA] (PMID 15273253)
- [bisphenol A co-treated with the compound co-treated with INS protein] results in increased expression of FABP4 mRNA (PMID 27273607)
- [bisphenol A co-treated with the compound co-treated with INS protein] results in increased expression of FABP4 protein (PMID 27273607)
- bisphenol A inhibits the reaction [[INS protein co-treated with Dexamethasone co-treated with the compound] results in increased expression of FABP4 mRNA] (PMID 22197818)
- [bisphenol S co-treated with the compound co-treated with INS protein] results in increased expression of FABP4 mRNA (PMID 27273607)
- [bisphenol S co-treated with the compound co-treated with INS protein] results in increased expression of FABP4 protein (PMID 27273607)
- [bisphenol S co-treated with Dexamethasone co-treated with the compound co-treated with INS1 protein] affects the expression of FABP4 protein (PMID 32220626)
- boric acid inhibits the reaction [[Dexamethasone co-treated with the compound co-treated with INS protein] results in increased expression of FABP4 mRNA] (PMID 28285642)
- boric acid inhibits the reaction [[Dexamethasone co-treated with the compound co-treated with INS protein] results in increased expression of FABP4 protein] (PMID 28285642)
- Calcitriol inhibits the reaction [the compound results in increased expression of FABP4 mRNA] (PMID 9564879)
- cannabidiolic acid promotes the reaction [[INS protein co-treated with Dexamethasone co-treated with the compound] results in increased expression of FABP4 mRNA] (PMID 30611848)
- cannabigerolic acid promotes the reaction [[INS protein co-treated with Dexamethasone co-treated with the compound] results in increased expression of FABP4 mRNA] (PMID 30611848)
- cannabigerol promotes the reaction [[INS protein co-treated with Dexamethasone co-treated with the compound] results in increased expression of FABP4 mRNA] (PMID 30611848)
- Chlorpyrifos promotes the reaction [[Dexamethasone co-treated with the compound co-treated with INS1 protein] results in increased expression of FABP4 mRNA] (PMID 32017950)
- Chlorpyrifos promotes the reaction [[Dexamethasone co-treated with the compound co-treated with INS1 protein] results in increased expression of FABP4 protein] (PMID 32017950)
- [Dexamethasone co-treated with the compound co-treated with INS1 protein] results in increased expression of FABP4 mRNA (PMID 32017950, 34302803)
- [Dexamethasone co-treated with the compound co-treated with INS1 protein] results in increased expression of FABP4 protein (PMID 32017950)
- [Dexamethasone co-treated with the compound co-treated with INS protein] results in increased expression of FABP4 mRNA (PMID 27273607, 28031460, 28285642)
- [Dexamethasone co-treated with the compound co-treated with INS protein] results in increased expression of FABP4 protein (PMID 27273607, 28285642)
- [Dexamethasone co-treated with INS1 protein co-treated with the compound co-treated with perfluorooctanoic acid] results in increased expression of FABP4 mRNA (PMID 29094436)
- [Dexamethasone co-treated with INS1 protein co-treated with the compound] results in increased expression of FABP4 protein (PMID 29704545)
- [Dexamethasone co-treated with Rosiglitazone co-treated with the compound co-treated with INS1 protein] results in increased expression of FABP4 mRNA (PMID 16054899)
- Diethylhexyl Phthalate promotes the reaction [[INS protein co-treated with Dexamethasone co-treated with the compound] results in increased expression of FABP4 mRNA] (PMID 22197818)
- Glycyrrhizic Acid inhibits the reaction [[Dexamethasone co-treated with the compound co-treated with INS1 protein] results in increased expression of FABP4 mRNA] (PMID 34302803)
- GW0072 promotes the reaction [[Dexamethasone co-treated with INS protein co-treated with the compound] results in increased expression of FABP4 mRNA] (PMID 15273253)
- GW 2331 promotes the reaction [[Dexamethasone co-treated with INS protein co-treated with the compound] results in increased expression of FABP4 mRNA] (PMID 15273253)
- [INS1 protein co-treated with Dexamethasone co-treated with the compound] results in increased expression of FABP4 mRNA (PMID 26972250)
- [INS1 protein co-treated with Dexamethasone co-treated with the compound] results in increased expression of FABP4 protein (PMID 27163856, 30446312)
- [INS protein co-treated with Dexamethasone co-treated with the compound] results in increased expression of FABP4 mRNA (PMID 30611848, 31009676)
- (+)-JQ1 compound inhibits the reaction [[INS1 protein co-treated with Dexamethasone co-treated with the compound] results in increased expression of FABP4 mRNA] (PMID 26972250)
- (+)-JQ1 compound inhibits the reaction [Rosiglitazone promotes the reaction [[INS1 protein co-treated with Dexamethasone co-treated with the compound] results in increased expression of FABP4 mRNA]] (PMID 26972250)
- [licarin A affects the susceptibility to [INS protein co-treated with the compound co-treated with Dexamethasone]] which results in increased expression of FABP4 mRNA (PMID 29288687)
- MIR155 inhibits the reaction [[2-ethylhexyldiphenylphosphate co-treated with Dexamethasone co-treated with the compound co-treated with INS1 protein] results in increased expression of FABP4 mRNA] (PMID 36764644)
- Pioglitazone promotes the reaction [[Dexamethasone co-treated with INS protein co-treated with the compound] results in increased expression of FABP4 mRNA] (PMID 15273253)
- [quinoxyfen co-treated with Dexamethasone co-treated with the compound co-treated with INS1 protein] results in increased expression of FABP4 mRNA (PMID 34323617)
- Raloxifene Hydrochloride affects the reaction [[the compound co-treated with Dexamethasone co-treated with INS1 protein] results in increased expression of FABP4 protein] (PMID 31470850)
- [Rosiglitazone affects the susceptibility to [INS protein co-treated with the compound co-treated with Dexamethasone]] which results in decreased expression of FABP4 mRNA (PMID 29288687)
- [Rosiglitazone co-treated with the compound co-treated with Dexamethasone co-treated with INS1 protein] results in increased expression of FABP4 mRNA (PMID 23086663)
- [Rosiglitazone co-treated with the compound co-treated with INS protein] results in increased expression of FABP4 mRNA (PMID 27273607)
- [Rosiglitazone co-treated with the compound co-treated with INS protein] results in increased expression of FABP4 protein (PMID 27273607)
- [Rosiglitazone co-treated with Dexamethasone co-treated with the compound co-treated with INS1 protein] results in increased expression of FABP4 mRNA (PMID 34323617)
- Rosiglitazone promotes the reaction [[Dexamethasone co-treated with INS1 protein co-treated with the compound] results in increased expression of FABP4 mRNA] (PMID 29094436)
- Rosiglitazone promotes the reaction [[Dexamethasone co-treated with INS protein co-treated with the compound] results in increased expression of FABP4 mRNA] (PMID 15273253)
- Rosiglitazone promotes the reaction [[INS1 protein co-treated with Dexamethasone co-treated with the compound] results in increased expression of FABP4 mRNA] (PMID 26972250)
- Rosiglitazone promotes the reaction [[INS protein co-treated with Dexamethasone co-treated with the compound] results in increased expression of FABP4 mRNA] (PMID 30611848)
- rotenoisin A inhibits the reaction [[INS1 protein co-treated with Dexamethasone co-treated with the compound] results in increased expression of FABP4 protein] (PMID 30446312)
- Silybin inhibits the reaction [[the compound co-treated with Dexamethasone co-treated with INS1 protein] results in increased expression of FABP4 protein] (PMID 25559859)
- sodium pentaborate inhibits the reaction [[Dexamethasone co-treated with the compound co-treated with INS protein] results in increased expression of FABP4 mRNA] (PMID 28285642)
- sodium pentaborate inhibits the reaction [[Dexamethasone co-treated with the compound co-treated with INS protein] results in increased expression of FABP4 protein] (PMID 28285642)
- T 0070907 inhibits the reaction [[Rosiglitazone co-treated with the compound co-treated with Dexamethasone co-treated with INS1 protein] results in increased expression of FABP4 mRNA] (PMID 23086663)
- T 0070907 inhibits the reaction [[triflumizol co-treated with the compound co-treated with Dexamethasone co-treated with INS1 protein] results in increased expression of FABP4 mRNA] (PMID 23086663)
- [tetrabromobisphenol A co-treated with Dexamethasone co-treated with the compound co-treated with INS1 protein] results in increased expression of FABP4 mRNA (PMID 34323617)
- Tetrachlorodibenzodioxin inhibits the reaction [[Dexamethasone co-treated with Rosiglitazone co-treated with the compound co-treated with INS1 protein] results in increased expression of FABP4 mRNA] (PMID 16054899)
- tributyltin promotes the reaction [[INS protein co-treated with Dexamethasone co-treated with the compound] results in increased expression of FABP4 mRNA] (PMID 22197818)
- [triflumizol co-treated with the compound co-treated with Dexamethasone co-treated with INS1 protein] results in increased expression of FABP4 mRNA (PMID 23086663)
- [triphenyl phosphate co-treated with Dexamethasone co-treated with the compound co-treated with INS1 protein] results in increased expression of FABP4 mRNA (PMID 34323617)
- [the compound co-treated with Dexamethasone co-treated with INS1 protein] results in increased expression of FABP5 mRNA (PMID 23428407)
- [the compound co-treated with Dexamethasone co-treated with INS protein] results in increased expression of FAS mRNA (PMID 30721698)
- [Dexamethasone co-treated with Rosiglitazone co-treated with the compound co-treated with INS1 protein] results in decreased expression of FAS mRNA (PMID 16054899)
- pentagalloylglucose inhibits the reaction [[the compound co-treated with Dexamethasone co-treated with INS protein] results in increased expression of FAS mRNA] (PMID 30721698)
- Tetrachlorodibenzodioxin inhibits the reaction [[Dexamethasone co-treated with Rosiglitazone co-treated with the compound co-treated with INS1 protein] results in decreased expression of FAS mRNA] (PMID 16054899)
- 14-deoxy-11,12-didehydroandrographolide inhibits the reaction [[the compound co-treated with Dexamethasone co-treated with INS1 protein] results in increased expression of FASN mRNA] (PMID 30248417)
- 14-deoxy-11,12-didehydroandrographolide inhibits the reaction [[the compound co-treated with Dexamethasone co-treated with INS1 protein] results in increased expression of FASN protein] (PMID 30248417)
- [the compound co-treated with bisphenol A co-treated with INS protein] results in increased expression of FASN protein (PMID 26820058)
- [the compound co-treated with butylbenzyl phthalate co-treated with INS protein] results in increased expression of FASN mRNA (PMID 26820058)
- [the compound co-treated with butylbenzyl phthalate co-treated with INS protein] results in increased expression of FASN protein (PMID 26820058)
- [the compound co-treated with Dexamethasone co-treated with INS1 protein] results in increased expression of FASN mRNA (PMID 27475717, 30248417)

Compound: 1-Methyl-3-isobutylxanthine (MeSH D015056)
